# lipoamide dehydrogenase (lpd, UniProt P0A9P0)

Organism: Escherichia coli K-12
Copies in the complex: 2

## Reactions catalysed
a [pyruvate dehydrogenase E2 protein] N6-dihydrolipoyl-L-lysine + NAD => a [pyruvate dehydrogenase E2 protein] N6-lipoyl-L-lysine + NADH + Hydrogen Ion
a [2-oxoglutarate dehydrogenase E2 protein] N6-dihydrolipoyl-L-lysine + NAD => a [2-oxoglutarate dehydrogenase E2 protein] N6-lipoyl-L-lysine + NADH + Hydrogen Ion